MNXR184833: aldehyde dehydrogenase (quinone)

Reaction: an electron-transfer quinol + Carboxylates = an electron-transfer quinone + Aldehydes + H2O
Not balanced or not checked.
EC numbers: 1.2.5.2 (aldehyde dehydrogenase (quinone))

The same reaction in each source database:
- ModelSEED rxn42876: H2O + Aldehydes + ETR-Quinones = H+ + Carboxylates + ETR-Quinols
